CceR (GapR) regulon
Oceanicola granulosus HTCC2516, RegPrecise 3

Biological process: Central carbohydrate metabolism
Effector: 6-phosphogluconate
Regulator family: LacI
Regulator locus tag: OG2516_09665
Regulog: CceR (GapR) - Rhodobacterales
Regulator type: Transcription factor
Size: 5 genes in 5 operons
Method: comparative genomics reconstruction; positions are relative to the first gene's start codon

Regulated operons:
Operon pykA
  Site: TTGCGTTAGCGTTATCGACC at -74 (score 4.3)
  pykA (OG2516_09243): Pyruvate kinase (EC 2.7.1.40)
Operon edd
  Site: GGTTGTTAGCGGTAACGGCC at -62 (score 5.5)
  edd (OG2516_00150): Phosphogluconate dehydratase (EC 4.2.1.12)
Operon pckA
  Sites: CGCGGGTTGCGCTAACATCA at -124 (score 4.7); CCTTGGTTGCGCTAACTGCG at -103 (score 5)
  pckA (OG2516_08708): Phosphoenolpyruvate carboxykinase (EC 4.1.1.49)
Operon fba
  Site: CCCCGGTGGCGCTAACAGGT at -82 (score 5)
  fba (OG2516_03238): Fructose-bisphosphate aldolase class I (EC 4.1.2.13)
Operon eno
  Site: GTCCGATAGCGCAAACATCT at -36 (score 5.1)
  eno (OG2516_03740): Enolase (EC 4.2.1.11)
